2-hydroxyisobutanoyl-CoA mutase
Rhea reaction RHEA:49592

Enzyme classification: EC 5.4.99.64, 2-hydroxyisobutanoyl-CoA mutase
Equation: 2-hydroxyisobutanoyl-CoA = (3S)-3-hydroxybutanoyl-CoA
Left side:
- 2-hydroxyisobutanoyl-CoA [2-hydroxyisobutanoyl-CoA(4−)]: CHEBI:131780; formula C25H38N7O18P3S, charge -4; SMILES CC(C)(O)C(=O)SCCNC(=O)CCNC(=O)[C@H](O)C(C)(C)COP(=O)([O-])OP(=O)([O-])OC[C@H]1O[C@@H](n2cnc3c(N)ncnc32)[C@H](O)[C@@H]1OP(=O)([O-])[O-]
Right side:
- (3S)-3-hydroxybutanoyl-CoA [(S)-3-hydroxybutanoyl-CoA(4−)]: CHEBI:57316; formula C25H38N7O18P3S, charge -4; SMILES C[C@H](O)CC(=O)SCCNC(=O)CCNC(=O)[C@H](O)C(C)(C)COP(=O)([O-])OP(=O)([O-])OC[C@H]1O[C@@H](n2cnc3c(N)ncnc32)[C@H](O)[C@@H]1OP(=O)([O-])[O-]
Reaction SMILES (left to right): CC(C)(O)C(=O)SCCNC(=O)CCNC(=O)[C@H](O)C(C)(C)COP(=O)([O-])OP(=O)([O-])OC[C@H]1O[C@@H](N2C=NC3=C2N=CN=C3N)[C@H](O)[C@@H]1OP(=O)([O-])[O-]>>C[C@H](O)CC(=O)SCCNC(=O)CCNC(=O)[C@H](O)C(C)(C)COP(=O)([O-])OP(=O)([O-])OC[C@H]1O[C@@H](N2C=NC3=C2N=CN=C3N)[C@H](O)[C@@H]1OP(=O)([O-])[O-]
Status: approved, chemically balanced.
Cross-references: KEGG R11334; MetaCyc RXN-17605

Enzymes curated in Swiss-Prot (2 proteins, 1 organisms):
- Aquincola tertiaricarbonis: hcmB, 2-hydroxyisobutanoyl-CoA mutase small subunit (I3VE74; physiological direction left-to-right; experimental; PMID:22433853, PMID:25720495); hcmA, 2-hydroxyisobutanoyl-CoA mutase large subunit (I3VE77; physiological direction left-to-right; experimental; PMID:22433853, PMID:25720495)

Literature: PMID:22433853, PMID:25720495
